# KSHV vFLIP to TNF-NFKB signaling pathway
KEGG network element N00174, Homo sapiens
Type: Pathogen

[Definition]
vFLIP -> TRAF2 -> IKK -> NFKBIA -> NFKB

[Steps]
(1) vFLIP activates TRAF2.
(2) TRAF2 activates IKK (CHUK+IKBKB+IKBKG).
(3) IKK acts upstream of NFKBIA.
(4) NFKBIA acts upstream of NFKB (NFKB1+RELA).

[Perturbants]
* K21662 (vFLIP)  vFLIP; KSHV FLICE inhibitory protein

[Genes]
* TRAF2; TNF receptor associated factor 2 (GeneID 7186)
* CHUK; conserved helix-loop-helix ubiquitous kinase (GeneID 1147)
* IKBKB; inhibitor of nuclear factor kappa B kinase subunit beta (GeneID 3551)
* IKBKG; inhibitor of nuclear factor kappa B kinase subunit gamma (GeneID 8517)
* NFKBIA; NFKB inhibitor alpha (GeneID 4792)
* NFKB1; nuclear factor kappa B subunit 1 (GeneID 4790)
* RELA; RELA proto-oncogene, NF-kB subunit (GeneID 5970)

[Network maps]
* TNF signaling (cancer) (nt06223)
* Kaposi sarcoma-associated herpesvirus (KSHV) (nt06164)

[Pathways]
* Kaposi sarcoma-associated herpesvirus infection (hsa05167)

[Diseases]
* Kaposi sarcoma (H00041)

[References]
* Chaudhary PM et al. Modulation of the NF-kappa B pathway by virally encoded death effector domains-containing proteins. Oncogene 18:5738-46 (1999) doi:10.1038/sj.onc.1202976
* Rezaee SA et al. Kaposi's sarcoma-associated herpesvirus immune modulation: an overview. J Gen Virol 87:1781-804 (2006) doi:10.1099/vir.0.81919-0
